Members of one enzyme class:

- glutathione--homocystine transhydrogenase. L,L-homocystine + 2 glutathione = 2 L-homocysteine + glutathione disulfide
- protein-disulfide reductase (glutathione). [protein]-disulfide + 2 glutathione = [protein]-dithiol + glutathione disulfide
- glutathione--CoA-glutathione transhydrogenase. glutathione disulfide + CoA = CoA-glutathione + glutathione
- glutathione--cystine transhydrogenase. L-cystine + 2 glutathione = glutathione disulfide + 2 L-cysteine
- Transferred entry: 1.8.4.13 (L-methionine (S)-S-oxide reductase) and 1.8.4.14 (L-methionine (R)-S-oxide reductase)
- Transferred entry: 1.8.4.11 (peptide-methionine (S)-S-oxide reductase)
- enzyme-thiol transhydrogenase (glutathione-disulfide). [xanthine dehydrogenase] + glutathione disulfide = [xanthine oxidase] + 2 glutathione
- phosphoadenylyl-sulfate reductase (thioredoxin). [thioredoxin]-disulfide + sulfite + adenosine 3',5'-bisphosphate + 2 H(+) = [thioredoxin]-dithiol + 3'-phosphoadenylyl sulfate
- adenylyl-sulfate reductase (glutathione). glutathione disulfide + sulfite + AMP + 2 H(+) = adenosine 5'-phosphosulfate + 2 glutathione
- adenylyl-sulfate reductase (thioredoxin). [thioredoxin]-disulfide + sulfite + AMP + 2 H(+) = adenosine 5'-phosphosulfate + [thioredoxin]-dithiol
- peptide-methionine (S)-S-oxide reductase. (1) L-methionyl-[protein] + [thioredoxin]-disulfide + H2O = L-methionyl-(S)-S-oxide-[protein] + [thioredoxin]-dithiol. (2) [thioredoxin]-disulfide + L-methionine + H2O = L-methionine (S)-S-oxide + [thioredoxin]-dithiol
- peptide-methionine (R)-S-oxide reductase. L-methionyl-[protein] + [thioredoxin]-disulfide + H2O = L-methionyl-(R)-S-oxide-[protein] + [thioredoxin]-dithiol
- L-methionine (S)-S-oxide reductase. [thioredoxin]-disulfide + L-methionine + H2O = L-methionine (S)-S-oxide + [thioredoxin]-dithiol
- L-methionine (R)-S-oxide reductase. [thioredoxin]-disulfide + L-methionine + H2O = L-methionine (R)-S-oxide + [thioredoxin]-dithiol
- protein dithiol oxidoreductase (disulfide-forming). [DsbA protein]-disulfide + [protein]-dithiol = [DsbA protein]-dithiol + [protein]-disulfide
- thioredoxin:protein disulfide reductase. [protein]-dithiol + [thioredoxin]-disulfide = [protein]-disulfide + [thioredoxin]-dithiol

These make up enzyme class EC 1.8.4.-: Oxidoreductases > Acting on a sulfur group of donors > With a disulfide as acceptor.
